Reaction catalysed:
- ATP + H2O + chloroplast-proteinSide 1 = ADP + phosphate + chloroplast-proteinSide 2

Swiss-Prot proteins (5 in 4 organisms):
- Arabidopsis thaliana (Mouse-ear cress): SECA1 (Q9SYI0), SECA2 (D8WUA4)
- Ostreococcus lucimarinus (strain CCE9901): secA (A4RW83)
- Pisum sativum (Garden pea) (Lathyrus oleraceus): SecA (Q41062)
- Spinacia oleracea (Spinach): secA (Q36795)

This is EC 7.4.2.4, chloroplast protein-transporting ATPase.
Class: Translocases (EC 7.-.-.-) > Catalysing the translocation amino acids and peptides (EC 7.4.-.-) > Linked to the hydrolysis of a nucleoside triphosphate (EC 7.4.2.-)
Comments:
- A non-phosphorylated, non-ABC (ATP-binding cassette) ATPase that is involved in protein transport.
- Involved in the transport of proteins or preproteins into chloroplast stroma (several ATPases may participate in this process).
- Formerly EC 3.6.3.52.
